MNXR118082: cyanophycin synthase (L-arginine-adding)

Reaction: cyanophycin (MNXM10502) + ADP (MNXM40333) + phosphate (MNXM9) = cyanophycin primer-L-aspartate (MNXM10505) + ATP (MNXM3) + L-arginine (MNXM739527)
Not balanced or not checked.
Compounds:
- cyanophycin (MNXM10502; metacycM:Cyanophycin), C40H68N20O16*2, charge 0, SMILES [*]N[C@@H](CC(=O)N[C@@H](CCCNC(N)=[NH2+])C(=O)[O-])C(=O)N[C@@H](CC(=O)N[C@@H](CCCNC(N)=[NH2+])C(=O)[O-])C(=O)N[C@@H](CC(=O)N[C@@H](CCCNC(N)=[NH2+])C(=O)[O-])C(=O)N[C@@H](CC(=O)N[C@@H](CCCNC(N)=[NH2+])C(=O)[O-])C([*])=O
- ADP (MNXM40333; chebi:456216), C10H12N5O10P2, charge -3, SMILES NC1=NC=NC2=C1N=CN2[C@@H]1O[C@H](COP(=O)([O-])OP(=O)([O-])[O-])[C@@H](O)[C@H]1O
- phosphate (MNXM9; chebi:43474), HO4P, charge -2, SMILES [H]OP(=O)([O-])[O-]
- cyanophycin primer-L-aspartate (MNXM10505; metacycM:CPD-14417), C34H57N16O16, charge -1, SMILES NC(=[NH2+])NCCC[C@H](NC(=O)C[C@H](NC(=O)[C@H](CC(=O)N[C@@H](CCCNC(N)=[NH2+])C(=O)[O-])NC(=O)[C@@H]([NH3+])CC(=O)N[C@@H](CCCNC(N)=[NH2+])C(=O)[O-])C(=O)N[C@@H](CC(=O)[O-])C(=O)[O-])C(=O)[O-]
- ATP (MNXM3; chebi:30616), C10H12N5O13P3, charge -4, SMILES NC1=NC=NC2=C1N=CN2[C@@H]1O[C@H](COP(=O)([O-])OP(=O)([O-])OP(=O)([O-])[O-])[C@@H](O)[C@H]1O
- L-arginine (MNXM739527; chebi:32682), C6H15N4O2, charge 1, SMILES NC(=[NH2+])NCCC[C@H]([NH3+])C(=O)[O-]
EC numbers: 6.3.2.30 (cyanophycin synthase (L-arginine-adding))

The same reaction in each source database:
- MetaCyc RXN-13440: cyanophycin primer-L-aspartate + L-arginine + ATP => cyanophycin + ADP + phosphate
- ModelSEED rxn46344: ATP + L-Arginine + cyanophycin primer-L-aspartate = ADP + Phosphate + Cyanophycin
